Regulon: CadR-PbrR regulon
Species: Hyphomonas neptunium ATCC 15444
Database: RegPrecise 3
Biological process: Lead resistance; Cadmium resistance
Effector: Lead ion, (Pb2+); Cadmium, ion (Cd2+)
Regulator family: MerR
Regulator locus tag: HNE_1726
Regulog: CadR-PbrR - Rhodobacterales
Regulator type: Transcription factor
Regulation mode: activator
Size: 2 genes in 1 operons
Method: comparative genomics reconstruction; positions are relative to the first gene's start codon

Regulated operons:
Operon czcD-lspA
  Site: ATCCTCTAGTTACTTGAGGAT at -53 (score 5.9)
  czcD (HNE_1727): Co/Zn/Cd efflux protein
  lspA (HNE_1728): Lipoprotein signal peptidase (EC 3.4.23.36)
